Reaction class: C1x-C2x:*-*:C2x+C5x-C2x+C1y; C1y-C2y:*-*:C1y+C2x+C6a-C1y+C2x+C6a; C5x-C1y:*-*:C1x+C1y+O5x-C2x+C1y+O1a
KEGG reaction class RC02616 (atom-type changes at the reaction centre, the different atoms and the matched atoms)

Substrate-product pairs
* (5S,6S)-6-Amino-5-hydroxycyclohexa-1,3-diene-1-carboxylate / (1R,6S)-6-Amino-5-oxocyclohex-2-ene-1-carboxylate

Reactions
* (5S,6S)-6-Amino-5-hydroxycyclohexa-1,3-diene-1-carboxylate <=> (1R,6S)-6-Amino-5-oxocyclohex-2-ene-1-carboxylate (R09707)

Pathways
* Phenazine biosynthesis (rn00405)
* Metabolic pathways (rn01100)
* Biosynthesis of secondary metabolites (rn01110)

Orthologs
* trans-2,3-dihydro-3-hydroxyanthranilate isomerase [EC:5.3.3.17] (K06998)
